Polychlorinated Dibenzodioxins
Mus musculus, Comparative Toxicogenomics Database, MeSH D000072317

Polychlorinated Dibenzodioxins analog results in increased activity of protein:
- Ahr (PMID 28669845)

Polychlorinated Dibenzodioxins results in increased expression of mRNA:
- Cyp1b1 (PMID 23674508)
